# B (Shab) (TC 1.A.1.2)
Organism: Homo sapiens
Source: UniProt family, subfamily

Members (2):
1. KCNB1, KCNB2